(R)-mevalonate biosynthesis in Methanococcus maripaludis (strain C5 / ATCC BAA-1333)

Class: Metabolic intermediate biosynthesis

Sub-pathway: (R)-mevalonate from acetyl-CoA
Step 2 of 3: Hydroxymethylglutaryl-CoA synthase, gene MmarC5_0379, UniProt A4FWW6, EC 2.3.3.10
  acetoacetyl-CoA + acetyl-CoA + H2O => (3S)-3-hydroxy-3-methylglutaryl-CoA + CoA + H(+) [RHEA:10188]
  Function: Catalyzes the condensation of acetyl-CoA with acetoacetyl-CoA to form 3-hydroxy-3-methylglutaryl-CoA (HMG-CoA). Functions in the mevalonate (MVA) pathway leading to isopentenyl diphosphate (IPP), a key precursor for the biosynthesis of isoprenoid compounds that are building blocks of archaeal membrane lipids.
  Evidence for the pathway: by sequence model
